anaerobic aromatic compound degradation (Thauera aromatica) in Acinetobacter baylyi ADP1
Subsystem of OptFlux repository model iAbaylyiV4, a genome-scale metabolic model of Acinetobacter baylyi ADP1. It holds 1 reaction and 1 gene.
The model file names no subsystems; reactions are grouped by the subsystem or pathway that their identifiers have in BiGG, VMH, KEGG or MetaCyc, so a group may be only a fragment of its pathway.

- 3-hydroxypimeloyl-coa + nad -> nadh + 3-oxotetradecanoyl-coa in the cytosol. 3-hydroxypimeloyl-coa dehydrogenase, encoded by ACIAD_RS07785 [ACIAD1690].